CYCS (cytochrome c, somatic)
Signalling relations curated in SPIKE. Organism: Homo sapiens.

- Member of: apoptosome (complex)
- Upstream: E2F6 inhibits (-) CYCS by transcription regulation. Generated from Curie catalysis cre1003 and reaction () [Calzone 2008, PMID 18319725]
- Upstream: CASP2 activates (+) CYCS. promotes release from mitochondria to cytosol [Guo 2002, PMID 11832478]
- Upstream: E2F1 activates (+) CYCS by transcription regulation. Generated from Curie catalysis cre934 and reaction (re934) [Calzone 2008, PMID 18319725]
- Upstream: MYC activates (+) CYCS by transcription regulation. MYC putative target genes [Zeller 2006, PMID 17093053]
- Upstream: DAP3 activates (+) CYCS by indirect [Berger 2000, PMID 11017876]
- Upstream: BID regulates (effect not stated) CYCS by indirect. Extracted automatically from Kegg XML filespath:hsa04210
- Upstream: AIFM1 activates (+) CYCS. Extracted automatically from Kegg XML filespath:hsa04210
- Upstream: GSK3B activates (+) CYCS by indirect. GSK3B is activated and phosphorylates VDAC. By the phosphrylation  VDAC can assume a configuration that promotes the release of
cytochrome c [Pastorino 2005, PMID 16288047] [Koh 2004, PMID 15288510]
- Upstream: BAD activates (+) CYCS by indirect [Jin 2005, PMID 15725726]
- Upstream: BAK1 activates (+) CYCS by indirect [Wei 2001, PMID 11326099] [van Loo 2002, PMID 12232790]
- Upstream: BAX activates (+) CYCS by indirect [van Loo 2002, PMID 12232790] [Wei 2001, PMID 11326099]
- Downstream: CYCS activates (+) CASP9. Extracted automatically from Kegg XML filespath:hsa04210
- Downstream: CYCS activates (+) APAF1 by physical interaction [Zou 1997, PMID 9267021]
- Interacts with: TNIK (Y2H) [PMID 17145710]; MCC (Y2H) [PMID 17145710]; NDOR1 (IP) [PMID 16713569]; IKBKE (Y2H) [PMID 17145710, 17353931]; EPB41 (Y2H) [PMID 17145710, 17353931]; HSPB1 [PMID 10980706]; HSPA8 (IP) [PMID 16713569]; AGTPBP1 (IP) [PMID 16713569]; CYC1 (IP) [PMID 16713569]; THOC2 (IP) [PMID 16713569]; TRAF6 (Y2H) [PMID 17145710, 17353931]; SNCA (IP) [PMID 16713569]; SAFB (IP) [PMID 16713569]; CYB5A (IP) [PMID 16713569]; APAF1 (IP) [PMID 9267021, 10578178, 16713569]; FDX1 (IP) [PMID 16713569]; GSTK1 (Y2H) [PMID 17145710, 17353931]; TNFRSF10D (Y2H) [PMID 17145710, 17353931]; HLA-B (Y2H) [PMID 17145710, 17353931]; BCL2 (IP) [PMID 16713569]; PRKAB1 (IP) [PMID 17353931]; CYB5R1 (IP) [PMID 16713569]; SPNS1 [PMID 12815463]; CYB5R3 (IP) [PMID 16713569]; VDAC1 (IP) [PMID 16713569]
- Interacts with: VDAC2 (IP) [PMID 16713569]; VHL (Y2H) [PMID 17145710]; UQCRC1 (IP) [PMID 16713569]; VCL (IP) [PMID 16713569]; BCL2L1 (IP) [PMID 16713569]; FTSJ1 (Y2H) [PMID 17145710, 17353931]; PINX1 (IP) [PMID 17353931]; CSH1 (Y2H) [PMID 17145710]; NSD3 (IP) [PMID 16713569]; CASP9 (IP) [PMID 16713569]